Lung cancer cells (part 2 of 2)
Organism: Homo sapiens
Source: Vesiclepedia, tissue

Members (5362):
1. MOB1A, MOB3A, MOB3C, MOB4, MOCS2, MOGS, MON1B, MON2, MOV10, MOXD1, MPC2, MPDU1, MPG, MPHOSPH10, MPHOSPH6, MPI, MPO, MPP1, MPP7, MPST, MPZL1, MPZL2, MRAS, MRC2, MRE11, MREG, MRGPRF, MRI1, MROH1, MRPL10, MRPL11, MRPL12, MRPL13, MRPL14, MRPL15, MRPL17, MRPL18, MRPL19, MRPL2, MRPL20, MRPL21, MRPL22, MRPL23, MRPL27, MRPL28, MRPL37, MRPL39, MRPL4, MRPL40, MRPL41
2. MRPL43, MRPL44, MRPL48, MRPL49, MRPL50, MRPL53, MRPL57, MRPL58, MRPL9, MRPS14, MRPS15, MRPS16, MRPS17, MRPS18B, MRPS2, MRPS21, MRPS22, MRPS23, MRPS24, MRPS28, MRPS30, MRPS33, MRPS34, MRPS35, MRPS6, MRPS7, MRPS9, MRRF, MSH2, MSH3, MSI2, MSLN, MSMO1, MSMP, MSN, MSRA, MT-CO2, MT-CYB, MT-ND1, MT-ND4, MT-ND5, MTA1, MTA2, MTAP, MTHFD1, MTHFD2, MTHFR, MTHFS, MTM1, MTMR12
3. MTMR2, MTMR8, MTOR, MTPN, MTR, MTREX, MTX1, MTX2, MUC1, MUC13, MUC16, MUC20, MUC4, MUC5AC, MUC5B, MVB12A, MVB12B, MVD, MVK, MX1, MX2, MXRA5, MXRA8, MYADM, MYCBP, MYCBP2, MYDGF, MYG1, MYH10, MYH11, MYH14, MYH9, MYL12A, MYL2, MYL3, MYL4, MYL6, MYL6B, MYO10, MYO15B, MYO18A, MYO1A, MYO1B, MYO1C, MYO1D, MYO1E, MYO1F, MYO1G, MYO5A, MYO5B
4. MYO5C, MYO6, MYO9B, MYOCD, MYOF, MYOM1, MYORG, MYZAP, MZB1, MZT2A, NAA10, NAA15, NAA16, NAA20, NAA25, NAA40, NAA50, NAA60, NAALADL1, NACA, NADK, NADK2, NADSYN1, NAE1, NAGA, NAGK, NAGLU, NAMPT, NANP, NANS, NAP1L1, NAP1L4, NAPA, NAPEPLD, NAPRT, NARS1, NASP, NAT10, NAXD, NAXE, NBEA, NCAM1, NCAM2, NCAPD2, NCAPD3, NCAPG, NCAPH, NCBP1, NCBP2, NCCRP1
5. NCEH1, NCF1, NCK1, NCK2, NCKAP1, NCKAP1L, NCL, NCLN, NCOA4, NCOA5, NCR3LG1, NCS1, NDE1, NDFIP1, NDFIP2, NDRG1, NDRG2, NDRG3, NDRG4, NDUFA10, NDUFA11, NDUFA12, NDUFA13, NDUFA4, NDUFA5, NDUFA6, NDUFA7, NDUFA8, NDUFA9, NDUFAB1, NDUFAF2, NDUFAF3, NDUFAF4, NDUFB1, NDUFB10, NDUFB11, NDUFB3, NDUFB4, NDUFB5, NDUFB6, NDUFB7, NDUFB8, NDUFB9, NDUFC2, NDUFS1, NDUFS2, NDUFS3, NDUFS4, NDUFS5, NDUFS6
6. NDUFS7, NDUFS8, NDUFV1, NDUFV2, NEB, NECAP2, NECTIN1, NECTIN2, NECTIN3, NECTIN4, NEDD1, NEDD4, NEDD4L, NEDD8, NEDD9, NEFL, NEFM, NEGR1, NEK6, NEK9, NELFB, NELFCD, NELL2, NENF, NEO1, NES, NEU1, NEU3, NEXN, NF2, NFKB2, NFYC, NGDN, NGFR, NGLY1, NHERF1, NHERF2, NHLRC2, NHSL1, NHSL3, NIBAN1, NID1, NID2, NIF3L1, NIFK, NINJ1, NINJ2, NIP7, NIPSNAP2, NIPSNAP3A
7. NIT1, NKD1, NKRF, NLE1, NLGN1, NLN, NLRP1, NLRP2, NME2, NME2P1, NME3, NME4, NMRAL1, NMT1, NMT2, NMU, NNMT, NNT, NOC2L, NOC4L, NOL11, NOL3, NOL6, NOLC1, NOMO1, NOMO3, NONO, NOP10, NOP16, NOP2, NOP56, NOP58, NOS1AP, NOSIP, NOSTRIN, NOTCH1, NOTCH2, NOTCH3, NOTUM, NPC2, NPEPPS, NPLOC4, NPM1, NPM3, NPNT, NPR1, NPR2, NPRL3, NPTN, NPTX1
8. NPW, NPY1R, NQO1, NQO2, NR2C2AP, NR3C1, NRAC, NRAS, NRBF2, NRBP1, NRDC, NRN1, NRP1, NRP2, NRSN2, NSF, NSFL1C, NSMCE1, NSMCE2, NSUN2, NSUN5, NSUN6, NT5C, NT5C2, NT5C3A, NT5DC1, NT5E, NTMT1, NTN1, NTN4, NTPCR, NTS, NTSR1, NUBP1, NUBP2, NUCB2, NUDC, NUDCD1, NUDCD2, NUDT12, NUDT16, NUDT2, NUDT21, NUDT3, NUDT5, NUDT9, NUMA1, NUMB, NUP133, NUP153
9. NUP155, NUP160, NUP188, NUP205, NUP210, NUP214, NUP35, NUP37, NUP54, NUP62, NUP85, NUP88, NUP93, NUP98, NUTF2, NXN, OAF, OAS1, OAS2, OAS3, OASL, OAT, OCA2, OCC1, OCIAD1, OCIAD2, OCLN, OCRL, ODR4, OGA, OGDH, OGFOD1, OGFR, OGT, OLA1, OLFM1, OLFM2, OLFML2A, OLFML2B, OPA1, OPA3, OPLAH, OPTN, OR10A5, OR2K2, OR3A3, OR4A16, OR51F2, OR52B4, OR5B3
10. OR5P3, OR5V1, OR6C74, ORAI1, ORMDL1, ORMDL3, OSBP, OSBPL11, OSBPL3, OSBPL9, OSCP1, OSGEP, OSM, OSMR, OSTC, OSTF1, OSTM1, OTOF, OTUB1, OTUB2, OTUD5, OTUD6B, OTUD7B, OTULIN, OVCA2, OXSR1, OXTR, P2RX7, P2RY2, P2RY4, P2RY6, P2RY8, P3H1, P3H2, P4HA1, P4HA2, P4HB, PA2G4, PAAF1, PABPC3, PABPC4, PABPN1, PACC1, PACSIN2, PACSIN3, PADI2, PADI3, PAF1, PAFAH1B1, PAFAH1B2
11. PAFAH1B3, PAICS, PAIP1, PAK1, PAK2, PAK4, PALD1, PALM, PALS1, PALS2, PAM, PAM16, PANK4, PANX1, PAPLN, PAPOLB, PAPPA, PAPSS1, PARD3, PARK7, PARP1, PARP4, PARP9, PARVA, PARVB, PARVG, PATJ, PATL1, PAWR, PAXX, PBDC1, PBK, PBLD, PBOV1, PBX4, PBXIP1, PC, PCBD1, PCBP1, PCBP2, PCBP3, PCDH1, PCDH12, PCDH18, PCDHB16, PCDHB3, PCDHGC3, PCID2, PCK2, PCLO
12. PCM1, PCMT1, PCNA, PCNP, PCNX3, PCOLCE, PCOLCE2, PCSK1, PCSK1N, PCSK2, PCSK6, PCSK9, PCTP, PCYT2, PDAP1, PDCD10, PDCD2L, PDCD4, PDCD5, PDCD6, PDCD6IP, PDCD7, PDE12, PDE1A, PDE1C, PDE3B, PDE5A, PDE6C, PDE6D, PDE8B, PDGFC, PDGFD, PDGFRA, PDGFRB, PDGFRL, PDHA1, PDHB, PDHX, PDIA3, PDIA4, PDIA5, PDIA6, PDK3, PDLIM1, PDLIM2, PDLIM4, PDLIM5, PDLIM7, PDP1, PDPK1
13. PDRG1, PDS5A, PDS5B, PDXK, PDZD2, PDZK1, PEBP1, PECAM1, PEDS1, PEF1, PEG10, PELI1, PELI2, PELO, PELP1, PES1, PEX11B, PEX14, PEX16, PFAS, PFDN1, PFDN2, PFDN4, PFDN6, PFKFB2, PFKFB3, PFKL, PFKM, PFKP, PFN1, PFN2, PGAM1, PGAM4, PGAM5, PGAP6, PGBD5, PGD, PGK1, PGK2, PGLS, PGLYRP3, PGM1, PGM2, PGM2L1, PGM3, PGP, PGPEP1, PGRMC1, PGRMC2, PHACTR4
14. PHB1, PHB2, PHF10, PHF14, PHF6, PHGDH, PHKA1, PHKB, PHLDA1, PHLDB3, PHYHIPL, PI15, PI4K2A, PI4KA, PICALM, PIEZO1, PIGK, PIGP, PIGR, PIGS, PIK3AP1, PIK3C2A, PIK3CG, PIK3R2, PIK3R3, PIK3R4, PIN1, PIP, PIP4K2A, PIP4K2B, PIP4K2C, PIP4P1, PIP4P2, PIP5K1A, PIP5K1C, PIPOX, PIPSL, PIR, PITHD1, PITPNA, PITPNB, PITRM1, PKM, PKN1, PKN2, PKP1, PKP2, PKP3, PKP4, PLA2G2A
15. PLA2G2D, PLA2G4A, PLAA, PLAAT3, PLAC8, PLAT, PLAU, PLAUR, PLBD1, PLBD2, PLCB1, PLCB3, PLCD1, PLCD3, PLCG1, PLCG2, PLCH1, PLCL1, PLD1, PLD2, PLD3, PLD5, PLEC, PLEK2, PLEKHA4, PLEKHA5, PLEKHB2, PLEKHF1, PLEKHF2, PLEKHG2, PLEKHO2, PLEKHS1, PLG, PLGRKT, PLIN2, PLIN3, PLK1, PLOD1, PLOD2, PLOD3, PLP2, PLPBP, PLPP1, PLPP2, PLPP3, PLS1, PLS3, PLSCR3, PLSCR4, PLTP
16. PLXNA1, PLXNB1, PLXNB2, PLXND1, PM20D2, PML, PMM2, PMPCA, PMPCB, PMVK, PNMA2, PNN, PNO1, PNP, PNPO, PNPT1, PNRC1, PODXL, PODXL2, POF1B, POGLUT1, POGLUT3, POLD1, POLD2, POLDIP2, POLE, POLE3, POLE4, POLR1A, POLR1B, POLR1C, POLR1D, POLR2A, POLR2C, POLR2E, POLR2H, POLR2I, POLR2J, POLR2L, POLR3A, POLR3B, POLR3H, POMP, PON2, POP1, POR, POTEE, PPA1, PPA2, PPAN
17. PPARG, PPAT, PPCS, PPFIA1, PPFIBP1, PPFIBP2, PPIA, PPIB, PPIC, PPID, PPIE, PPIF, PPIH, PPIL1, PPIL2, PPIL3, PPIL4, PPIP5K1, PPL, PPM1B, PPM1F, PPM1G, PPME1, PPOX, PPP1CA, PPP1CB, PPP1CC, PPP1R12A, PPP1R13L, PPP1R14A, PPP1R14B, PPP1R16B, PPP1R18, PPP1R1B, PPP1R2B, PPP1R7, PPP2CA, PPP2R1A, PPP2R1B, PPP2R2A, PPP2R5A, PPP2R5C, PPP2R5E, PPP3CA, PPP3R1, PPP4C, PPP5C, PPP6C, PPP6R1, PPP6R3
18. PPRC1, PPT1, PRB1, PRC1, PRDX3, PRDX4, PRDX5, PRDX6, PREB, PRELP, PREP, PREX1, PREX2, PRF1, PRG2, PRG4, PRICKLE2, PRIM1, PRIM2, PRKAA1, PRKAB1, PRKACA, PRKACB, PRKACG, PRKAG1, PRKAR1A, PRKAR1B, PRKAR2A, PRKAR2B, PRKCA, PRKCD, PRKCI, PRKCSH, PRKD3, PRKDC, PRKG1, PRKRA, PRMT3, PRMT5, PRNP, PROM1, PROM2, PROSER2, PRPF3, PRPF31, PRPF38A, PRPF4, PRPF40A, PRPF6, PRPF8
19. PRPS1, PRPS2, PRPSAP1, PRPSAP2, PRR12, PRR15L, PRR7, PRSS2, PRSS21, PRSS23, PRSS3, PRSS8, PRTFDC1, PRTN3, PRUNE2, PRXL2A, PRXL2B, PSAP, PSAT1, PSCA, PSEN1, PSENEN, PSG9, PSIP1, PSMA1, PSMA2, PSMA4, PSMA5, PSMA7, PSMB1, PSMB10, PSMB3, PSMB4, PSMB5, PSMB6, PSMB7, PSMB8, PSMB9, PSMC2, PSMC3, PSMC4, PSMC5, PSMD1, PSMD10, PSMD11, PSMD12, PSMD14, PSMD2, PSMD3, PSMD4
20. PSMD5, PSMD6, PSMD8, PSMD9, PSME1, PSME2, PSME3, PSMF1, PSMG1, PSMG2, PSMG3, PSMG4, PSPH, PSTPIP2, PTBP1, PTBP3, PTCD3, PTCH1, PTDSS1, PTER, PTGDR2, PTGER4, PTGES, PTGES2, PTGES3, PTGFRN, PTGIS, PTGR1, PTGS2, PTHLH, PTK2, PTK7, PTMA, PTMS, PTN, PTP4A1, PTP4A2, PTPA, PTPMT1, PTPN1, PTPN11, PTPN12, PTPN14, PTPN2, PTPN23, PTPN6, PTPRA, PTPRB, PTPRC, PTPRE
21. PTPRF, PTPRG, PTPRH, PTPRK, PTPRM, PTPRS, PTPRZ1, PTRH2, PTX3, PUDP, PUF60, PUM1, PUM3, PURA, PURB, PUS3, PUS7, PVALB, PVR, PXK, PXN, PYCARD, PYCR1, PYCR2, PYCR3, PYGB, PYGL, PYGM, PYM1, QARS1, QDPR, QNG1, QPCT, QSOX1, QSOX2, QTRT2, RAB10, RAB11B, RAB11FIP1, RAB11FIP5, RAB12, RAB13, RAB14, RAB17, RAB18, RAB1A, RAB1B, RAB20, RAB21, RAB23
22. RAB24, RAB25, RAB27A, RAB29, RAB2A, RAB31, RAB32, RAB34, RAB35, RAB36, RAB38, RAB39A, RAB3A, RAB3B, RAB3C, RAB3D, RAB3GAP1, RAB3GAP2, RAB43, RAB4A, RAB5A, RAB5B, RAB5C, RAB6A, RAB6B, RAB6C, RAB7B, RAB8B, RAB9A, RABAC1, RABGAP1, RABGEF1, RABGGTB, RABIF, RABL6, RAC1, RAC2, RAC3, RACGAP1, RACK1, RAD21, RAD23A, RAD23B, RAD50, RADIL, RAE1, RAI14, RALA, RALB, RALGPS2
23. RALY, RAN, RANBP1, RANBP10, RANBP2, RANBP6, RANBP9, RANGAP1, RANGRF, RAP1A, RAP1B, RAP1GDS1, RAP2A, RAP2B, RAP2C, RAPH1, RARRES1, RARRES2, RARS1, RASA2, RASA3, RASAL3, RB1, RBBP4, RBBP7, RBBP9, RBIS, RBM15, RBM25, RBM26, RBM27, RBM28, RBM3, RBM39, RBM4, RBM42, RBM8A, RBMX, RBMXL2, RBP1, RBX1, RCC1, RCL1, RCN1, RCOR1, RCOR3, RDH10, RDH11, RDH13, RDX
24. RECK, RECQL, REEP5, REEP6, RELA, RELL1, RELN, RELT, RENBP, REP15, REPIN1, RER1, RETREG3, RETSAT, REXO2, RFC2, RFC3, RFC4, RFC5, RFTN1, RFTN2, RGN, RGS10, RGS17, RGS19, RGS20, RGS4, RHAG, RHBDD2, RHBDF1, RHBDF2, RHEB, RHOA, RHOB, RHOBTB3, RHOC, RHOD, RHOF, RHOG, RHOQ, RHOV, RHOXF2, RHPN2, RIC8A, RICTOR, RIDA, RIF1, RIGI, RIN1, RIOK1
25. RIOK2, RIOX2, RIPOR1, RLBP1, RMC1, RMDN1, RMDN3, RMI2, RMND1, RNASE4, RNASEH2B, RND3, RNF11, RNF114, RNF13, RNF130, RNF149, RNF20, RNF213, RNF40, RNF7, RNH1, RNMT, RNPEP, RNPS1, RO60, ROBO1, ROBO2, ROCK1, ROCK2, ROMO1, ROR1, ROR2, RP2, RPA1, RPA2, RPA3, RPAP1, RPE, RPF2, RPIA, RPL10, RPL10A, RPL11, RPL12, RPL13, RPL13A, RPL14, RPL15, RPL17
26. RPL18, RPL18A, RPL19, RPL21, RPL22L1, RPL23, RPL23A, RPL24, RPL26, RPL26L1, RPL27, RPL27A, RPL28, RPL29, RPL3, RPL30, RPL34, RPL35, RPL35A, RPL36, RPL36A, RPL36AL, RPL38, RPL4, RPL5, RPL6, RPL7, RPL7A, RPL8, RPL9P8, RPLP0, RPLP0P6, RPLP1, RPLP2, RPN1, RPN2, RPP14, RPP30, RPRD1B, RPS10, RPS12, RPS13, RPS14, RPS15, RPS15A, RPS16, RPS17, RPS18, RPS19, RPS19BP1
27. RPS2, RPS20, RPS21, RPS23, RPS25, RPS27A, RPS27L, RPS29, RPS3A, RPS4X, RPS4Y1, RPS5, RPS6, RPS6KA1, RPS6KA3, RPS6KA5, RPS6KB1, RPS7, RPS8, RPSA, RPTOR, RRAD, RRAGA, RRAGC, RRAS, RRAS2, RRM1, RRM2, RRM2B, RRN3, RRP1, RRP12, RRP1B, RRP8, RRS1, RSF1, RSL1D1, RSPH6A, RSPRY1, RSU1, RTCA, RTCB, RTF2, RTKN, RTL8C, RTN1, RTN3, RTN4, RTN4RL2, RTRAF
28. RUFY1, RUFY3, RUNX1, RUSC1, RUVBL1, S100A11, S100A12, S100A13, S100A14, S100A16, S100A2, S100A4, S100A6, S100A7, S100A8, S100A9, S100B, S100P, S1PR1, S1PR2, SAA1, SAA2, SAAL1, SAC3D1, SACM1L, SAE1, SAFB2, SAMD4B, SAMD5, SAMD9, SAMD9L, SAMHD1, SAMM50, SAP18, SARNP, SARS1, SARS2, SART3, SASH3, SBDS, SBF1, SBNO1, SBSN, SBSPON, SCAF4, SCAI, SCAMP1, SCAMP2, SCAMP4, SCARB1
29. SCARB2, SCCPDH, SCD, SCFD1, SCG2, SCG5, SCIN, SCO1, SCP2, SCPEP1, SCRIB, SCRN1, SCYL1, SCYL2, SCYL3, SDC1, SDC2, SDC3, SDC4, SDCBP, SDCBP2, SDF2L1, SDF4, SDHA, SDHAF2, SDHB, SDSL, SEC11A, SEC13, SEC14L1, SEC14L2, SEC16A, SEC22A, SEC22B, SEC23A, SEC23B, SEC23IP, SEC24A, SEC24B, SEC24C, SEC24D, SEC31A, SEC61B, SEC61G, SECTM1, SEH1L, SEL1L, SELENBP1, SELENOF, SELENOI
30. SELENOO, SELP, SELPLG, SEMA3C, SEMA4A, SEMA4C, SEMA4D, SEMA5A, SEMG1, SEPHS1, SEPTIN11, SEPTIN2, SEPTIN4, SEPTIN6, SEPTIN7, SEPTIN8, SEPTIN9, SERBP1, SERINC1, SERINC2, SERINC3, SERINC5, SERPINA1, SERPINA3, SERPINA6, SERPINB1, SERPINB12, SERPINB2, SERPINB3, SERPINB4, SERPINB5, SERPINB6, SERPINB8, SERPINB9, SERPIND1, SERPINE2, SERPINF1, SERPINH1, SESTD1, SET, SETBP1, SETX, SF1, SF3A1, SF3A2, SF3A3, SF3B1, SF3B2, SF3B3, SF3B4
31. SF3B5, SFN, SFPQ, SFRP1, SFRP4, SFT2D1, SFXN2, SFXN3, SGCB, SGCD, SGCE, SGPL1, SGSH, SGTA, SH2D1A, SH3BGRL, SH3BGRL2, SH3BGRL3, SH3GL1, SH3GLB1, SH3GLB2, SH3KBP1, SHB, SHC1, SHCBP1, SHISA2, SHISA3, SHISA4, SHMT1, SHMT2, SHOC2, SHPK, SHROOM2, SHROOM3, SI, SIAE, SIGIRR, SIGLEC1, SIGMAR1, SIL1, SIM2, SIN3A, SIPA1, SIRPA, SIRT5, SIT1, SKIC2, SKIC3, SKIC8, SKIL
32. SKP1, SLA2, SLC11A2, SLC12A1, SLC12A7, SLC12A9, SLC15A1, SLC15A5, SLC16A1, SLC16A10, SLC16A13, SLC16A2, SLC16A3, SLC16A4, SLC16A6, SLC16A7, SLC17A5, SLC18A2, SLC19A1, SLC19A2, SLC1A1, SLC1A3, SLC1A4, SLC1A5, SLC1A6, SLC20A1, SLC20A2, SLC22A13, SLC22A23, SLC22A5, SLC23A2, SLC25A10, SLC25A11, SLC25A12, SLC25A13, SLC25A22, SLC25A24, SLC25A3, SLC25A37, SLC25A40, SLC25A5, SLC25A6, SLC26A2, SLC26A6, SLC27A3, SLC29A1, SLC29A2, SLC2A1, SLC2A12, SLC2A5
33. SLC2A6, SLC30A1, SLC30A7, SLC31A1, SLC33A1, SLC34A2, SLC35B2, SLC35E1, SLC35F2, SLC35F6, SLC37A2, SLC38A1, SLC38A2, SLC38A3, SLC38A4, SLC38A5, SLC38A9, SLC39A1, SLC39A10, SLC39A11, SLC39A14, SLC39A3, SLC39A4, SLC39A7, SLC3A2, SLC43A1, SLC43A2, SLC43A3, SLC44A1, SLC44A2, SLC44A4, SLC45A2, SLC46A1, SLC49A4, SLC4A10, SLC4A11, SLC4A1AP, SLC4A2, SLC52A2, SLC52A3, SLC5A1, SLC5A6, SLC67A1, SLC6A14, SLC6A6, SLC6A8, SLC6A9, SLC7A1, SLC7A11, SLC7A2
34. SLC7A3, SLC7A4, SLC7A5, SLC7A6, SLC8A1, SLC9A1, SLCO3A1, SLCO4A1, SLCO4C1, SLFN12, SLFN5, SLIRP, SLIT2, SLIT3, SLITRK4, SLITRK6, SLK, SLTM, SMAD3, SMAD5, SMAGP, SMAP, SMAP1, SMARCA1, SMARCA4, SMARCA5, SMARCAD1, SMARCC1, SMARCC2, SMARCD1, SMARCD3, SMC1A, SMC2, SMC3, SMC4, SMCHD1, SMG1, SMG8, SMG9, SMIM10, SMIM2, SMIM5, SMOC1, SMPD4, SMPDL3B, SMS, SMU1, SMYD5, SNAP23, SNAP25
35. SNAP29, SNAPIN, SNCA, SNCG, SND1, SNED1, SNF8, SNRNP70, SNRPA, SNRPA1, SNRPB, SNRPC, SNRPD2, SNRPD3, SNRPF, SNRPG, SNTB1, SNU13, SNUPN, SNW1, SNX1, SNX12, SNX17, SNX18, SNX2, SNX24, SNX27, SNX3, SNX33, SNX4, SNX5, SNX6, SNX9, SOAT1, SOD2, SOD3, SON, SORD, SORL1, SORT1, SOSTDC1, SOWAHC, SPAG9, SPANXB1, SPANXC, SPART, SPAST, SPATS2L, SPC25, SPCS1
36. SPCS2, SPCS3, SPEF2, SPG21, SPIN3, SPIN4, SPINT2, SPMIP10, SPNS1, SPO11, SPOCK1, SPOCK2, SPON1, SPON2, SPP1, SPP2, SPPL2A, SPR, SPRED1, SPRY2, SPRY4, SPRYD4, SPRYD7, SPTA1, SPTAN1, SPTB, SPTBN2, SPTBN4, SPTLC1, SPTLC2, SQSTM1, SRA1, SRC, SREK1, SRGAP2, SRGN, SRI, SRM, SRP14, SRP19, SRP68, SRP72, SRP9, SRPK1, SRPRA, SRPRB, SRPX, SRR, SRRM2, SRRM5
37. SRRT, SRSF1, SRSF10, SRSF2, SRSF3, SRSF4, SRSF5, SRSF6, SRSF7, SSB, SSBP1, SSC5D, SSH3, SSR1, SSR4, ST13, ST14, ST3GAL1, ST3GAL4, STAC3, STAG2, STAM, STAM2, STAMBP, STAMBPL1, STARD10, STARD3, STARD3NL, STAT1, STAT2, STAT3, STAT5A, STAU1, STC1, STC2, STEAP2, STEAP3, STEAP4, STIM1, STIP1, STK10, STK11IP, STK16, STK25, STK3, STK38, STK38L, STK39, STK40, STMN1
38. STOM, STON2, STRA6, STRAP, STRIP2, STT3A, STT3B, STUB1, STX10, STX12, STX16, STX1A, STX2, STX3, STX4, STX5, STX6, STX7, STX8, STXBP1, STXBP3, STXBP6, SUB1, SUCLG1, SUCLG2, SUGT1, SULF1, SULF2, SULT1A1, SULT1A4, SULT1C2, SULT1E1, SULT2B1, SUMF2, SUMO1, SUMO2, SUMO3, SUPT16H, SUPT4H1, SUPT5H, SURF1, SUSD1, SUSD2, SUSD3, SV2A, SVEP1, SVIP, SWAP70, SYF2, SYK
39. SYNCRIP, SYNE1, SYNE2, SYNGR1, SYNGR2, SYNJ2BP, SYNPO, SYP, SYPL1, SYS1, SYT1, SYT7, SYTL5, SYVN1, TACSTD2, TAF10, TAF9B, TAGLN, TAGLN2, TANC1, TANC2, TANK, TAOK1, TAOK3, TAP1, TAP2, TAPBP, TARDBP, TARS1, TAS1R1, TASOR2, TATDN1, TAX1BP1, TAX1BP3, TBATA, TBC1D10A, TBC1D10B, TBC1D10C, TBC1D2, TBC1D24, TBC1D4, TBC1D9B, TBCA, TBCB, TBCC, TBCD, TBCE, TBK1, TBL1XR1, TBL3
40. TBPL1, TBRG4, TCEA1, TCIRG1, TCP1, TECR, TECTA, TENM1, TENM3, TENM4, TERF2IP, TESC, TEX10, TFAM, TFAP4, TFB2M, TFCP2, TFPI, TFRC, TGFA, TGFB1I1, TGFB2, TGFB3, TGFBI, TGFBR1, TGFBR2, TGFBR3, TGM2, TGM3, TGM5, TGM6, TGOLN2, THADA, THBD, THBS1, THBS2, THBS3, THBS4, THEM6, THEMIS, THG1L, THNSL2, THOC1, THOC2, THOC3, THOC5, THOC6, THOC7, THOP1, THRAP3
41. THSD4, THY1, THYN1, TIAL1, TIFA, TIGAR, TIMM13, TIMM23, TIMM44, TIMM50, TIMM8A, TIMM8B, TIMP1, TIMP3, TINAGL1, TIPRL, TJP1, TJP2, TJP3, TKFC, TKT, TLE3, TLE4, TLN1, TLN2, TLNRD1, TLR2, TLR3, TM4SF1, TM4SF20, TM7SF3, TM9SF2, TM9SF3, TM9SF4, TMBIM1, TMC4, TMC6, TMC7, TMC8, TMCC1, TMCO1, TMED10, TMED2, TMED3, TMED4, TMED5, TMED7, TMED9, TMEM100, TMEM106B
42. TMEM109, TMEM11, TMEM119, TMEM120A, TMEM126A, TMEM127, TMEM138, TMEM147, TMEM14C, TMEM163, TMEM165, TMEM167A, TMEM171, TMEM179B, TMEM192, TMEM200A, TMEM205, TMEM209, TMEM214, TMEM222, TMEM230, TMEM237, TMEM238, TMEM243, TMEM245, TMEM256, TMEM30A, TMEM30B, TMEM33, TMEM38A, TMEM41A, TMEM41B, TMEM43, TMEM45B, TMEM47, TMEM50A, TMEM50B, TMEM51, TMEM59, TMEM63B, TMEM65, TMEM68, TMEM70, TMEM87A, TMEM87B, TMEM9, TMEM97, TMEM9B, TMF1, TMIGD2
43. TMOD3, TMPO, TMPRSS4, TMPRSS7, TMSB10, TMT1A, TMT1B, TMUB1, TMX1, TMX2, TMX3, TNFAIP6, TNFAIP8, TNFAIP8L1, TNFRSF10A, TNFRSF10B, TNFRSF10D, TNFRSF11B, TNFRSF12A, TNFRSF17, TNFRSF1A, TNFRSF21, TNFRSF6B, TNIK, TNIP1, TNKS1BP1, TNNC1, TNPO1, TNPO2, TNPO3, TNS3, TNXB, TOE1, TOGARAM2, TOLLIP, TOM1, TOM1L1, TOM1L2, TOMM20, TOMM22, TOMM34, TOMM40, TOMM5, TOMM6, TOMM7, TOMM70, TOP1, TOP1MT, TOP2A, TOP2B
44. TOP3A, TOR1A, TOR1AIP1, TOR1AIP2, TOR1B, TOR2A, TOR3A, TOR4A, TP53I3, TP53RK, TPBG, TPCN1, TPD52, TPD52L1, TPD52L2, TPH2, TPI1, TPK1, TPM1, TPM2, TPM3, TPM4, TPP1, TPP2, TPPP, TPR, TPRA1, TPRKB, TPRN, TPST1, TPT1, TRA2A, TRA2B, TRABD, TRABD2A, TRADD, TRAF2, TRAF7, TRAP1, TRAPPC1, TRAPPC11, TRAPPC2, TRAPPC2L, TRAPPC3, TRAPPC4, TRAPPC5, TRAPPC6B, TRAPPC8, TRAT1, TRHDE
45. TRIL, TRIM14, TRIM16, TRIM21, TRIM22, TRIM23, TRIM25, TRIM3, TRIM32, TRIM33, TRIM47, TRIM56, TRIM72, TRIM75, TRIO, TRIOBP, TRIP10, TRIP13, TRIP6, TRMT1, TRMT11, TRMT112, TRMT1L, TRMT6, TRMT61A, TRPC4AP, TRPM4, TRPV2, TRPV4, TRRAP, TSBP1, TSC22D1, TSG101, TSGA10, TSN, TSNAX, TSPAN1, TSPAN10, TSPAN11, TSPAN13, TSPAN15, TSPAN3, TSPAN32, TSPAN4, TSPAN5, TSPAN7, TSPAN8, TSPAN9, TSPO, TSPY10
46. TSPYL5, TSR1, TSTD1, TTC1, TTC27, TTC33, TTC38, TTC5, TTC7A, TTC7B, TTC9, TTC9C, TTI2, TTK, TTL, TTLL12, TTLL4, TTN, TTYH2, TTYH3, TUBA1A, TUBA1B, TUBA3E, TUBA4A, TUBAL3, TUBB, TUBB2A, TUBB2B, TUBB3, TUBB4A, TUBB4B, TUBB6, TUBB8, TUBG1, TUBGCP2, TUBGCP3, TUFM, TULP3, TUSC2, TWF1, TWF2, TXLNA, TXN, TXNDC12, TXNDC5, TXNIP, TXNL1, TXNRD1, TYK2, TYMP
47. TYMS, TYRO3, TYROBP, U2AF1L4, U2AF2, UACA, UAP1, UAP1L1, UBA1, UBA2, UBA3, UBA52, UBA6, UBA7, UBAC1, UBAC2, UBAP2, UBAP2L, UBASH3A, UBASH3B, UBB, UBE2A, UBE2C, UBE2D1, UBE2D3, UBE2G1, UBE2G2, UBE2H, UBE2K, UBE2L3, UBE2L6, UBE2M, UBE2N, UBE2O, UBE2R2, UBE2T, UBE2V2, UBE2Z, UBE3A, UBE3C, UBE4A, UBE4B, UBL3, UBL4A, UBL7, UBQLN1, UBQLN2, UBR1, UBR2, UBR4
48. UBR5, UBTD1, UBTD2, UBTF, UBTFL1, UBXN1, UBXN4, UBXN6, UBXN7, UCHL1, UCHL3, UCHL5, UCK2, UFC1, UFD1, UFL1, UFM1, UGDH, UGGT1, UGP2, UGT1A6, UHRF1, ULBP1, ULBP2, ULBP3, UMPS, UNC119B, UNC13D, UNC45A, UNC5CL, UNC80, UNC93B1, UPF1, UPF2, UPK3BL1, UPP1, UQCC1, UQCR10, UQCR11, UQCRB, UQCRC1, UQCRC2, UQCRFS1, UQCRFS1P1, UQCRH, UQCRQ, URB1, URB2, URM1, UROC1
49. UROD, USH1C, USO1, USP10, USP14, USP15, USP19, USP24, USP34, USP39, USP5, USP6NL, USP7, USP8, USP9X, UTP15, UTP18, UTP23, UTP4, UTRN, UTS2B, UVRAG, UXS1, UXT, VAC14, VAMP2, VAMP3, VAMP4, VAMP5, VAMP7, VAPA, VAPB, VARS1, VASH1, VASN, VASP, VAT1, VAV1, VAV2, VBP1, VCAM1, VCAN, VCL, VCP, VDAC1, VDAC2, VGF, VIL1, VILL, VIT
50. VKORC1, VKORC1L1, VLDLR, VMA21, VMP1, VPS11, VPS13A, VPS13C, VPS16, VPS18, VPS26A, VPS26B, VPS28, VPS29, VPS33A, VPS33B, VPS35L, VPS36, VPS37B, VPS37C, VPS37D, VPS41, VPS45, VPS4A, VPS4B, VPS51, VPS52, VPS53, VPS9D1, VRK1, VSNL1, VTA1, VTCN1, VTI1A, VTI1B, VTN, VWA1, VWA2, VWF, WARS1, WASF1, WASF2, WASHC4, WASHC5, WASL, WBP1L, WDFY1, WDFY3, WDHD1, WDR1
51. WDR12, WDR18, WDR20, WDR26, WDR36, WDR4, WDR45, WDR48, WDR6, WDR7, WDR74, WDR75, WDR77, WDR81, WDR87, WDR91, WEE1, WFDC1, WFS1, WIPF2, WNK1, WNT1, WNT16, WNT5A, WNT5B, WNT6, WRAP73, WTAP, WWP1, WWP2, XAB2, XAGE1B, XDH, XIRP2, XPNPEP1, XPNPEP3, XPO1, XPO5, XPO6, XPO7, XPOT, XPR1, XRCC5, XRCC6, XRN2, XYLB, YBX1, YBX2, YBX3, YES1
52. YIF1A, YIPF3, YIPF4, YIPF5, YIPF6, YOD1, YPEL5, YRDC, YTHDC2, YTHDF1, YTHDF2, YWHAB, YWHAE, YWHAG, YWHAH, YWHAZ, ZAP70, ZBED6, ZBTB8OS, ZC3H15, ZC3H18, ZC3HAV1, ZC3HAV1L, ZCCHC3, ZCCHC8, ZDBF2, ZDHHC14, ZDHHC20, ZDHHC23, ZDHHC5, ZDHHC9, ZFAND1, ZFP36L1, ZFPL1, ZFR, ZFYVE16, ZG16B, ZGRF1, ZMPSTE24, ZMYM6, ZNF131, ZNF169, ZNF185, ZNF19, ZNF214, ZNF225, ZNF326, ZNF407, ZNF480, ZNF512
53. ZNF622, ZNF687, ZNRD2, ZNRF2, ZPR1, ZRANB1, ZRANB3, ZSCAN26, ZW10, ZWILCH, ZYX, ZZEF1